Organism: Homo sapiens
Source: CollecTRI2 (part 4 of 7)
Regulator class: DNA-binding transcription factor
Content: signed links from curated resources and from text mining of abstracts (ExTRI2); counts in brackets are statements of an increase or a decrease

Activated targets, continued:
- MAP2K4: ExTRI2; PMID 23554896
- ASB4: ExTRI2; PMID 21506136
- PHLPP1: ExTRI2 (2 up, 0 down); PMID 29940243
- EGFL7 (EGF like domain multiple 7): ExTRI2; PMID 27650497, 36072982
- ABCC1: ExTRI2 (8 up, 0 down); PMID 29115482, 27878697, 34933679, 19856104, 33775688, 37303491
- NOTCH1: ExTRI2 (13 up, 2 down); PMID 24970818, 36593298, 28747631, 20814569, 37821650, 32489699, 23160004, 11279141 and 5 more
- AGER: ExTRI2 (38 up, 0 down); PMID 31629469, 21126167, 25832424, 26768594, 15893388, 15878629, 34295799, 21317562 and 26 more
- DEFA1 (defensin alpha 1): ExTRI2; PMID 37254949
- TNIP1: ExTRI2 (5 up, 1 down); PMID 30319618, 22001530, 30761389, 23448136, 23228856, 25302363, 19464428, 29776374 and 2 more
- TRAF4: ExTRI2 (4 up, 0 down); PMID 12354113, 18947405
- DTX1: ExTRI2; PMID 21983543
- IGLL5: ExTRI2; PMID 16709843
- LIPE: ExTRI2 (2 up, 0 down); PMID 24219284, 17272828
- IKBKE: ExTRI2 (12 up, 2 down); PMID 15047827, 12736252, 22737270, 24812431, 16339277, 30032344, 19723087, 15939554 and 8 more
- S100A10: ExTRI2; PMID 22069124
- TWIST1: ExTRI2 (37 up, 1 down); PMID 25368381, 28223364, 22253230, 24011086, 31253871, 34352281, 17403902, 24220622 and 27 more
- BCL2L12: ExTRI2; PMID 17431130
- TNFRSF10C: ExTRI2 (4 up, 0 down); PMID 11350953, 35226068, 12885939, 25808868
- POU5F1: ExTRI2 (7 up, 2 down); PMID 32311348, 34739324, 26381429, 23437124, 31871268, 20882529, 23388106, 28339079 and 1 more
- PRMT1: ExTRI2; PMID 14557285, 26911452
- PLA2G1B: ExTRI2 (4 up, 0 down); PMID 20399900, 21520062, 14683686, 27852976, 20069553, 22791165
- PKM: ExTRI2 (8 up, 0 down); PMID 29351852, 23123196, 34499120, 26172294, 25778902, 30528714, 25748049, 29499942
- XAF1: ExTRI2 (2 up, 0 down); PMID 23103562, 37215993, 20590663
- LGALS9: ExTRI2 (2 up, 0 down); PMID 34290225, 30139555
- SUCLG1: ExTRI2; PMID 15640523
- TGM2: ExTRI2 (18 up, 0 down); PMID 22493284, 16273541, 23224146, 21156794, 9486175, 28754668, 18594946, 18374307 and 6 more
- SYTL4: ExTRI2 (2 up, 0 down); PMID 31930596
- EHD1: ExTRI2; PMID 29549343
- SP110: ExTRI2; PMID 26590945
- POU1F1: ExTRI2 (2 up, 0 down); PMID 35443182, 38169564
- GALR1: ExTRI2 (4 up, 0 down); PMID 9928160, 10801272, 15475749
- BID: ExTRI2; PMID 19960011, 20576605, 12063557
- HSD17B4: ExTRI2 (4 up, 0 down); PMID 25448063
- APOBEC2: ExTRI2; PMID 16427049
- LAMB3: ExTRI2; PMID 37086961
- MMP11: ExTRI2; PMID 28107418
- TRIM21: ExTRI2; PMID 28620393
- PARP1: ExTRI2 (10 up, 0 down); PMID 27791122, 20035051, 23652727, 30559256, 36414111, 35791892, 35049931, 22567084 and 3 more
- SPSB1: ExTRI2; PMID 37209006
- BCL3: ExTRI2 (18 up, 1 down); PMID 14530344, 18815299, 29973688, 11387332, 12586626, 25089799, 12902482, 17963943 and 8 more
- NEURL3: ExTRI2; PMID 35792897
- LY96: ExTRI2 (4 up, 1 down); PMID 19201903, 20092898, 25620076, 15240737
- MAGT1 (magnesium transporter 1): ExTRI2; PMID 31743516, 22275359
- CTSL: ExTRI2; PMID 25629551, 16928772, 26876299
- CD74: ExTRI2; PMID 29476963, 37335371, 23736979
- FABP5: ExTRI2 (2 up, 0 down); PMID 37414211, 20424164, 25147052, 33837625
- PTPN3: ExTRI2 (2 up, 0 down); PMID 33137650
- SLC20A1: ExTRI2 (3 up, 0 down); PMID 30755642, 19243600, 38139044
- HRH1 (histamine receptor H1): ExTRI2; PMID 15576632
- LRRC32: ExTRI2 (2 up, 0 down); PMID 32499651
- PYCARD: ExTRI2 (4 up, 0 down); PMID 16715133, 35714510, 30333752, 22295065
- CDC40: ExTRI2 (2 up, 0 down); PMID 27349221
- SPATA19: ExTRI2; PMID 15139970
- SLC43A2 (solute carrier family 43 member 2): ExTRI2; PMID 37268653
- FEN1: ExTRI2; PMID 31467180
- CUL7: ExTRI2; PMID 32252802
- GLUD1: ExTRI2; PMID 33542926
- CLIC4: ExTRI2; PMID 15695400
- PSMB9: ExTRI2 (5 up, 0 down); PMID 18694960, 27650182, 22711534, 24116146, 7699330, 33572814
- TCN2: ExTRI2; PMID 16545917
- MYD88: ExTRI2 (7 up, 3 down); PMID 29375693, 20702415, 35652821, 31692058, 32179652, 19723087, 37917301, 29891112 and 5 more
- NTRK2: ExTRI2 (2 up, 0 down); PMID 32775002, 23185507
- SLC25A6: ExTRI2; PMID 16930576
- MIR222: ExTRI2 (2 up, 0 down); PMID 22267590, 24931456
- CMIP: ExTRI2; PMID 19019440, 22507836
- CCND1: ExTRI2, NTNU Curated (16 up, 5 down); PMID 16990795, 20420878, 12808109, 29344161, 12897145, 18781579, 17008396, 26622945 and 6 more
- TRIM60: ExTRI2; PMID 21205214
- CPNE7: ExTRI2; PMID 34650058
- YBX1: ExTRI2 (4 up, 1 down); PMID 27922666, 31153975, 28672959
- NKILA: ExTRI2 (2 up, 0 down); PMID 29573243, 31639408, 34658787, 33979709, 25759022, 36463340, 33093650, 30144973 and 2 more
- RNF145: ExTRI2; PMID 35365168
- UGT1A1: ExTRI2 (3 up, 8 down); PMID 23130636, 34536821, 27060662, 21983082
- TNFRSF6B: ExTRI2 (9 up, 0 down); PMID 31229617, 19050262, 30587127, 29057478, 19039087
- PTK2: ExTRI2 (18 up, 2 down); PMID 20006625, 15157737, 24486402, 27573547, 21269258, 23318455, 22934705, 23533599 and 11 more
- S100B: ExTRI2; PMID 28885620
- MUC16: ExTRI2 (5 up, 0 down); PMID 26918940, 33456530, 33056994
- LEP: ExTRI2 (10 up, 0 down); PMID 32698160, 29405970, 29018059, 22527934, 19023096, 29806975
- CHI3L1: ExTRI2 (7 up, 2 down); PMID 31837465, 18708058, 30098604, 25681350, 23226395, 16234240, 34988158
- PVR: ExTRI2; PMID 23349877
- GSTP1 (glutathione S-transferase pi 1): ExTRI2 (4 up, 0 down); PMID 14555224, 15013838, 20387634, 25271104, 15313425
- IL17A (interleukin 17A): ExTRI2 (47 up, 5 down); PMID 29499168, 31068940, 22818182, 19641141, 20351038, 17161467, 35183690, 22730546 and 34 more
- TERF1: ExTRI2; PMID 25890711
- HSP90AA1: ExTRI2 (5 up, 0 down); PMID 17724475, 10760591, 25547980, 25497868, 36343453
- KCNIP3: ExTRI2 (2 up, 0 down); PMID 28952229
- ANGPTL2 (angiopoietin like 2): ExTRI2; PMID 31214838
- PDCD10 (programmed cell death 10): ExTRI2; PMID 20854465
- CCL22: ExTRI2, CytReg (46 up, 5 down); PMID 12820969, 21085923, 33264064, 16932746, 32278046, 33710805, 34208434, 37990062 and 28 more
- MLC1: ExTRI2; PMID 31148579
- PITX3 (paired like homeodomain 3): ExTRI2; PMID 21900559
- PLA2G7: ExTRI2 (2 up, 0 down); PMID 25836672, 26018800, 32949605
- IL2RB: ExTRI2 (5 up, 0 down); PMID 7742037, 9642107, 8372429, 15470063, 30068596, 35625673
- INPPL1: ExTRI2 (3 up, 0 down); PMID 24924631
- TNFSF12: ExTRI2; PMID 16887827, 27441657
- HAS3: ExTRI2 (2 up, 0 down); PMID 28107185, 25843802
- PLAU: ExTRI2 (109 up, 11 down); PMID 20204677, 23597113, 20502321, 17724468, 19818349, 17571974, 25672417, 12690099 and 90 more
- ZC3H12D: ExTRI2; PMID 22036805
- COPS8: ExTRI2; PMID 28423737
- HSD17B1: ExTRI2; PMID 31992765
- CYBB: ExTRI2 (23 up, 3 down); PMID 18523147, 33615888, 25752509, 33757467, 16407283, 23306835, 23386616, 36996623 and 13 more
- CCL25: ExTRI2 (2 up, 0 down); PMID 35782530, 21368655
- PRRT2 (proline rich transmembrane protein 2): ExTRI2 (2 up, 1 down); PMID 25990241, 15616014, 32646046, 24244864
- MIR30C1: ExTRI2; PMID 26826240
- FLT4 (fms related receptor tyrosine kinase 4): ExTRI2 (13 up, 0 down); PMID 19901262, 27639612, 34670407, 21166921, 27203545, 30381665, 25190507, 28598999
- TNFSF14: ExTRI2; PMID 28024466
- ACP5: ExTRI2 (3 up, 0 down); PMID 33756295, 23178987, 38014468, 36462163
- ALPL: ExTRI2; PMID 27441657
- ICAM1: ExTRI2 (804 up, 23 down); PMID 18613029, 35597525, 31293985, 19439196, 11483407, 21718796, 19818349, 17131377 and 730 more
- SLC5A3: ExTRI2; PMID 10794675, 9820807
- SCD: ExTRI2; PMID 16040962
- SDC2: ExTRI2 (4 up, 0 down); PMID 28031321, 31930596
- TNFRSF9: ExTRI2 (5 up, 0 down); PMID 12706838, 20181891, 25019989, 18276843, 31288851, 28789924
- POMC: ExTRI2 (15 up, 4 down); PMID 14711817, 18715881, 19923853, 23370526, 16921546, 27090011, 20097762, 18329177 and 2 more
- TDO2: ExTRI2; PMID 26363006
- FUT4: ExTRI2 (5 up, 0 down); PMID 26094873, 35625673, 29208566, 21365246
- PTPRG: ExTRI2; PMID 29180649
- C16orf82: ExTRI2 (2 up, 0 down); PMID 37086012
- MUL1: ExTRI2 (2 up, 0 down); PMID 23835952, 36696895
- HMOX1: ExTRI2 (94 up, 22 down); PMID 22488045, 20430013, 27185786, 16181106, 10731581, 25605059, 11454666, 8016102 and 88 more
- GRK2: ExTRI2; PMID 24036448
- LTA: ExTRI2 (12 up, 0 down); PMID 20181891, 9541585, 2104232, 22354988, 19003818, 30696620, 15955450, 1738191 and 6 more
- DEFB114: ExTRI2; PMID 34619281
- HBG1: ExTRI2; PMID 24314748
- MTHFR: ExTRI2; PMID 18065414, 16274753
- BDNF: ExTRI2 (28 up, 5 down); PMID 17727632, 18445478, 28615695, 29844123, 28771341, 16337157, 19735291, 33951907 and 23 more
- AQP8: ExTRI2; PMID 32705263
- TNFSF10: ExTRI2 (35 up, 3 down); PMID 11544302, 11553609, 20150555, 35265081, 17892398, 20542572, 20213318, 22197822 and 20 more
- NFE2L2: ExTRI2 (16 up, 8 down); PMID 33461143, 28150717, 23077289, 20011043, 32745764, 30272289, 35186957, 34764818 and 18 more
- CAPN2: ExTRI2; PMID 22069124
- NR3C2: ExTRI2 (2 up, 1 down); PMID 30769772, 36337050, 11097174
- PTGDS (prostaglandin D2 synthase): ExTRI2 (3 up, 0 down); PMID 22043816, 19094210
- PIGR: ExTRI2 (14 up, 2 down); PMID 14678201, 26239418, 21451502, 15265917, 20450283, 10803841, 15972671, 17971154 and 2 more
- CFTR: ExTRI2 (7 up, 0 down); PMID 11114294, 11278608, 24901709, 23640294
- UBD: ExTRI2 (5 up, 0 down); PMID 31759325, 27354218, 32630199
- DEFB4A: ExTRI2 (122 up, 0 down); PMID 21501152, 25481183, 11781391, 26480200, 19523197, 15240151, 20032992, 11207625 and 68 more
- IFNB1: ExTRI2, CytReg (137 up, 18 down); PMID 22547704, 24656046, 37764935, 22065573, 20610653, 10215868, 17513724, 1330326 and 138 more
- POSTN: ExTRI2 (3 up, 1 down); PMID 27920156, 32344006, 36610396
- ADAMTS13: NTNU Curated (2 up, 0 down); PMID 23212617
- P2RY12 (purinergic receptor P2Y12): ExTRI2 (2 up, 0 down); PMID 35241769, 34748820
- MIR301B: ExTRI2 (2 up, 0 down); PMID 27670114
- BPIFA1: ExTRI2 (4 up, 1 down); PMID 23285237, 21054862
- KCNK18: ExTRI2; PMID 34702947
- DDR2: ExTRI2; PMID 26772530
- IL20: ExTRI2 (7 up, 0 down); PMID 17255956, 34698806, 33935453, 22745913, 17495961
- WNT5A: ExTRI2 (22 up, 2 down); PMID 26462870, 29973222, 22485170, 25303486, 21035559, 26624524, 25022753, 16601243 and 10 more
- DLL1: ExTRI2; PMID 35750470
- TFRC: ExTRI2 (3 up, 0 down); PMID 18519569, 9747720, 35625673, 27384479, 23764397
- CCN4: ExTRI2; PMID 29689497
- TLR4: ExTRI2 (59 up, 6 down); PMID 23041150, 18187173, 22156348, 35216377, 19433076, 27748869, 34582847, 11972630 and 75 more
- IHH: ExTRI2; PMID 37256934
- DCSTAMP: ExTRI2 (3 up, 0 down); PMID 20515776, 17402846, 33182361
- ZFP36: ExTRI2 (10 up, 2 down); PMID 23212617, 28287161, 19925787, 19435930, 22437419, 19654331, 30420441
- CHP1: ExTRI2; PMID 9781666, 25527634, 11244505
- PNCK: ExTRI2; PMID 35535310
- SND1: ExTRI2, TRRUST, DoRothEA_A (6 up, 0 down); PMID 20363924, 23160072, 26351803, 26323317
- WNK2: ExTRI2; PMID 35272484
- PLK1: ExTRI2 (9 up, 2 down); PMID 21610149, 30642632, 23615397, 26292025, 17452529
- F2RL3: ExTRI2; PMID 21164077
- ATG5: ExTRI2 (2 up, 0 down); PMID 34658787, 32666312, 29852453, 31837323, 33093650, 34410580
- CDKN2A: ExTRI2 (2 up, 1 down); PMID 24213573, 24025864, 20887552, 36283853, 27110300
- MIR10B: ExTRI2 (2 up, 0 down); PMID 30844757
- IDH2: ExTRI2; PMID 36574188
- TP53AIP1: ExTRI2; PMID 20160496
- CPE: ExTRI2; PMID 25374060
- SYT1: ExTRI2 (2 up, 0 down); PMID 37150983, 32555444
- LINC00665 (long independently transcribed non-coding RNA 665): ExTRI2 (5 up, 0 down); PMID 35993712, 32083756
- FOXC1: ExTRI2 (3 up, 0 down); PMID 28629477, 22249250
- SENP2: ExTRI2 (2 up, 0 down); PMID 21777808
- NEK2: ExTRI2; PMID 35031599
- SNHG16 (small nucleolar RNA host gene 16): ExTRI2; PMID 32436333
- SLC2A1: ExTRI2 (27 up, 1 down); PMID 30847404, 36520801, 27187079, 28053105, 38044588, 37967739, 18249093, 29925918 and 14 more
- CCND3: ExTRI2; PMID 19728335, 15561889, 23300567
- IL19: ExTRI2; PMID 33935453
- CXCL1 (C-X-C motif chemokine ligand 1): ExTRI2 (71 up, 4 down); PMID 21822313, 26252654, 10096573, 33979551, 28960786, 21159881, 27754355, 17395010 and 77 more
- CHGA: ExTRI2 (2 up, 1 down); PMID 37935328, 37246623
- ROCK2: ExTRI2 (5 up, 0 down); PMID 29269245, 15276023, 26268439
- CCR7: ExTRI2 (28 up, 0 down); PMID 12676792, 12208876, 17337767, 15226448, 19164127, 22158872, 21071608, 25797200 and 17 more
- MCAM: ExTRI2 (2 up, 0 down); PMID 24767106, 17320204
- FOXD1: ExTRI2; PMID 30792394
- VTN (vitronectin): ExTRI2; PMID 36634744, 32429996
- SCARB1: ExTRI2 (3 up, 1 down); PMID 12010990, 19268942, 25064633
- RSAD2: ExTRI2 (2 up, 0 down); PMID 16982913, 23804715
- EREG (epiregulin): ExTRI2 (3 up, 1 down); PMID 36202915, 27808402, 25450861, 12221085, 37227084
- SLC2A3: ExTRI2 (7 up, 1 down); PMID 18391940, 23851016, 25578782, 23552737, 27187079, 21703319, 37134043
- SPHK1: ExTRI2; PMID 37533407, 31985036
- SLC5A2: ExTRI2 (5 up, 1 down); PMID 33387601, 33864813
- CTRL (chymotrypsin like): ExTRI2; PMID 12915888
- LOXL2 (lysyl oxidase like 2): ExTRI2 (3 up, 0 down); PMID 37737908, 31870772
- PPARGC1B: ExTRI2 (2 up, 1 down); PMID 27705798, 33423158, 22351927, 30423026
- ODAM: ExTRI2; PMID 34787682
- LIMD1: ExTRI2; PMID 29464072
- LZTS2: ExTRI2 (4 up, 1 down); PMID 18242184, 17950943, 20890637
- TIMP2: ExTRI2 (4 up, 3 down); PMID 19788921, 30129054, 32806646, 25153068, 19187648, 37704831, 25250801, 26261502
- SFTPB: ExTRI2; PMID 11053014
- PDE5A: ExTRI2; PMID 26108184
- CCL19: ExTRI2, CytReg (10 up, 0 down); PMID 17182562, 12820969, 25656506, 19502791, 31523027, 22787206, 21368655, 19267394 and 2 more
- MECP2: ExTRI2 (2 up, 0 down); PMID 23123205
- HLA-E: ExTRI2 (2 up, 0 down); PMID 11137213
- ACTA1: ExTRI2 (10 up, 1 down); PMID 18790992, 31088682, 36852808, 28339089, 37394155, 36615756, 25749779, 36442621 and 4 more
- PRDX2 (peroxiredoxin 2): ExTRI2 (4 up, 0 down); PMID 21902453, 31536951
- MUC6 (mucin 6, oligomeric mucus/gel-forming (gene/pseudogene)): ExTRI2 (2 up, 0 down); PMID 15979574
- OLR1: ExTRI2 (35 up, 3 down); PMID 24615033, 25135647, 16484599, 30807932, 21544615, 15346645, 12829655, 27195769 and 21 more
- SAT1: ExTRI2 (5 up, 1 down); PMID 16637064, 16757480, 26796279, 16262603
- ENO2: ExTRI2; PMID 37935328
- THOC1: ExTRI2; PMID 36330949, 22952718
- NOLC1: ExTRI2 (2 up, 0 down); PMID 21266110, 33490086
- SRD5A2: ExTRI2 (2 up, 0 down); PMID 27197599, 25700986
- LRP5: ExTRI2; PMID 24479426
- AHR (aryl hydrocarbon receptor): ExTRI2 (6 up, 1 down); PMID 24236236, 24302727, 30283437, 34160206, 32678826, 11470802
- ARL2BP (ARF like GTPase 2 binding protein): ExTRI2 (3 up, 0 down); PMID 27147748
- GAD1: ExTRI2; PMID 33542926
- FCER2: ExTRI2, Pavlidis2021 (12 up, 1 down); PMID 17513763, 15469741, 16326421, 12872985, 9796920, 17140663, 9366415, 8977198 and 1 more
- MAPK4: ExTRI2; PMID 25190507
- PLCB2: ExTRI2; PMID 27465150
- AIM2: ExTRI2 (4 up, 0 down); PMID 29844574, 29510138, 34006824, 36417102, 27058421
- CTTN: ExTRI2; PMID 16652145
- FCGR1A: ExTRI2 (2 up, 0 down); PMID 16516295, 9748323
- STAT4: ExTRI2 (5 up, 0 down); PMID 17046972, 33371207, 7767238
- KHDRBS1: ExTRI2; PMID 27458801
- IFIT1B: ExTRI2; PMID 34495694
- SOST: ExTRI2 (6 up, 0 down); PMID 24446199, 30735798, 29377313
- MUC7: ExTRI2; PMID 16778149
- COMMD3: ExTRI2; PMID 36092163
- RNLS: ExTRI2 (5 up, 0 down); PMID 33338501, 27333047, 25171187
- TH: ExTRI2 (3 up, 0 down); PMID 36692417
- CDKN2C (cyclin dependent kinase inhibitor 2C): ExTRI2; PMID 31853279, 36283853
- LIN28B: ExTRI2 (5 up, 0 down); PMID 29707103, 31762817, 28910332, 22129484, 22348059
- PTX3: ExTRI2 (25 up, 3 down); PMID 25797258, 22447522, 33617838, 30268796, 28489600, 18162608, 26644796, 35615145 and 17 more
- YWHAH: ExTRI2 (2 up, 0 down); PMID 30572915
- TNFRSF10A: ExTRI2 (13 up, 0 down); PMID 25012503, 18421578, 21376459, 16024638, 29432906, 10594023, 11283615, 18947405 and 3 more
- BHLHE40: NTNU Curated; PMID 22967044
- RAB10: ExTRI2; PMID 37313303
- TNFRSF11A: ExTRI2 (2 up, 0 down); PMID 21225243, 36462163
- TRIM63: ExTRI2 (15 up, 1 down); PMID 21567392, 28930190, 17131360, 22538866, 35448536, 34816675, 23038752, 24570002 and 11 more
- EDAR: ExTRI2 (2 up, 0 down); PMID 11882293, 19619491
- MIR708: ExTRI2; PMID 25704289
- POU2F1: ExTRI2; PMID 31002917
- MIR15B: ExTRI2; PMID 26931521
- TFAM: ExTRI2; PMID 20587593
- TNFSF13B: ExTRI2, CytReg (23 up, 2 down); PMID 16497967, 23525857, 22015147, 21391737, 21596132, 33123136, 31240234, 26431776 and 16 more
- DNASE1L2: ExTRI2; PMID 15203207
- S100A9: ExTRI2 (5 up, 0 down); PMID 19670424, 29795379, 28771806, 29764904, 17101129
- BMI1: ExTRI2 (8 up, 0 down); PMID 17148591, 26370441, 24572994, 29917185, 25749383, 30606669, 30286469
- LGI3: ExTRI2; PMID 31627033, 25648289
- KITLG: ExTRI2 (5 up, 3 down); PMID 23861869, 30841931, 14563684, 19197368, 29694505, 14662725
- SMAD2 (SMAD family member 2): ExTRI2; PMID 31391207
- TRAF1: ExTRI2 (38 up, 2 down); PMID 12676792, 12398896, 15572357, 24600451, 21524353, 14981539, 20141195, 11028545 and 46 more
- MIR9-1: ExTRI2; PMID 21572107, 19289835
- SLC1A3: ExTRI2 (9 up, 1 down); PMID 18381653, 28812276, 26269591, 30771902, 24206109
- SPTLC2: ExTRI2 (2 up, 0 down); PMID 21167294
- HAMP: ExTRI2 (10 up, 2 down); PMID 16494782, 19652026, 21685415, 37625604, 23028567, 27667162, 33835366, 27999284 and 7 more
- CD8A: ExTRI2 (2 up, 1 down); PMID 28193872, 38046568, 28760660
- PPIA: ExTRI2; PMID 36075565
- RPS6KA1: ExTRI2; PMID 21420233
- ADAM17: ExTRI2 (8 up, 0 down); PMID 30709842, 26514426, 37185939, 24196392, 15647744, 17999917
- SLC12A6 (solute carrier family 12 member 6): ExTRI2; PMID 24655550
- MIR4255: ExTRI2; PMID 31711985
- IGHE: ExTRI2 (10 up, 0 down); PMID 9317131, 10510379, 9712038, 15694375, 8977531, 21875545, 9973418, 10971477 and 2 more
- ALX4 (ALX homeobox 4): ExTRI2; PMID 33304758
- IL18R1: ExTRI2; PMID 25475966
- OIP5: ExTRI2 (2 up, 0 down); PMID 37993335
- RCN1: ExTRI2; PMID 28319095
- TG: ExTRI2 (2 up, 0 down); PMID 30186235, 29407436
- HRG: ExTRI2; PMID 32929358
- PRDM16: ExTRI2; PMID 28885620
- SENP1: ExTRI2; PMID 21777808
- IFIH1: ExTRI2 (2 up, 0 down); PMID 30341420, 35891444
- GRM3: ExTRI2; PMID 16764720
- KCTD15: ExTRI2; PMID 34521919
- ERBB2: ExTRI2 (11 up, 0 down); PMID 23346199, 19138055, 15743888, 28820056, 23065756, 21757288, 9188464, 15087380 and 1 more
- IFNL1: ExTRI2, CytReg (18 up, 0 down); PMID 17785777, 36189352, 19570999, 22013119, 23150165, 16014923, 25473098, 22072783 and 8 more
- TMOD1: ExTRI2 (2 up, 0 down); PMID 25398440
- AHSG: ExTRI2 (9 up, 1 down); PMID 20482516, 23948064, 36569120, 31246318, 28797566, 29763604
- USP14: ExTRI2 (2 up, 0 down); PMID 30550885, 31676235
- CYP24A1 (cytochrome P450 family 24 subfamily A member 1): ExTRI2 (5 up, 0 down); PMID 26567049, 36255661
- LAMC2: ExTRI2 (2 up, 0 down); PMID 24990076, 27333824, 36070364
- JUNB (JunB proto-oncogene, AP-1 transcription factor subunit): ExTRI2 (8 up, 0 down); PMID 30425986, 15047827, 14641910, 22252121, 11904151, 23921639, 15226448, 18466468 and 5 more
- BCL2: ExTRI2, NTNU Curated, DoRothEA_A (266 up, 46 down); PMID 12835724, 10794524, 23423712, 24178239, 12032828, 18472640, 22859062, 23334076 and 457 more
- MIR155HG: ExTRI2 (6 up, 0 down); PMID 17173072, 28087411, 24059932, 24769202, 21515911, 12661002
- LIPG: ExTRI2 (10 up, 1 down); PMID 27430252, 20688330, 25250890, 25577996, 17644777, 12609972, 16177180
- SLC25A27: ExTRI2 (2 up, 1 down); PMID 20385226, 22580300, 29315581, 23210978
- STK39: ExTRI2 (6 up, 0 down); PMID 19343169, 18787102, 35272484
- POLB: ExTRI2 (2 up, 0 down); PMID 19491276
- PRR13 (proline rich 13): ExTRI2; PMID 30478740
- ATP6AP2: ExTRI2 (4 up, 0 down); PMID 29021196, 23734002
- SCNN1A: ExTRI2 (6 up, 1 down); PMID 12023897, 37095538, 31659629, 26385798, 37984305
- MARVELD2: ExTRI2 (2 up, 0 down); PMID 31688605
- KRT18: ExTRI2; PMID 26280121
- FMN2: ExTRI2; PMID 23375502
- TRAF6: ExTRI2 (10 up, 1 down); PMID 21998133, 34381441, 23794009, 29758494, 32436333, 22972459, 24967703, 18947405 and 15 more
- PTTG1: ExTRI2; PMID 24213573
- FANCD2: ExTRI2 (3 up, 1 down); PMID 23538752, 25838973, 24040035, 19934314, 23764397
- HSPE1 (heat shock protein family E (Hsp10) member 1): ExTRI2; PMID 33428903
- FOXF2: ExTRI2; PMID 12221085
- BTRC: ExTRI2 (4 up, 0 down); PMID 34197030, 27476970, 19843862
- USF2: NTNU Curated (2 up, 0 down); PMID 20410211
- CD80: ExTRI2 (41 up, 2 down); PMID 35597525, 15147565, 24107715, 30072102, 10910920, 8642282, 21617192, 19043204 and 32 more
- TSPO: ExTRI2 (3 up, 1 down); PMID 31510070, 29649428
- COMMD7: ExTRI2 (2 up, 0 down); PMID 27129158
- ATG3 (autophagy related 3): ExTRI2; PMID 30081297
- WNT7A: ExTRI2; PMID 22677559
- SLFN11: ExTRI2; PMID 37215993
- CTH: ExTRI2 (8 up, 1 down); PMID 29044685, 26631093, 31984539, 24866963, 23872072, 23877364
- SOCS3 (suppressor of cytokine signaling 3): ExTRI2 (17 up, 7 down); PMID 27057692, 18989459, 23335796, 30093408, 27286706, 23386688, 36930690, 25642823 and 12 more
- MTA1: ExTRI2 (4 up, 1 down); PMID 20010875, 27320813, 20519513, 20022949, 37892177, 31682847
- GSDMD: ExTRI2; PMID 36384204
- TBK1: ExTRI2 (4 up, 0 down); PMID 19958770, 24368730, 34350600, 23396211
- MIR186: ExTRI2; PMID 28394356
- ACLY: ExTRI2 (3 up, 0 down); PMID 33204395, 31150280, 34831186, 34122722
- CLU: ExTRI2; PMID 12221085, 16157419
- P4HA2: ExTRI2; PMID 31278071
- PGLYRP2: ExTRI2; PMID 16714290
- SERPINB9: ExTRI2 (3 up, 0 down); PMID 12177049, 22167597
- IL3: ExTRI2 (3 up, 0 down); PMID 21831442, 12743571, 26004152
- ESM1: ExTRI2; PMID 24340011
- CYCS: ExTRI2 (2 up, 0 down); PMID 28276104, 15326191, 30765600, 27084536
- PID1 (phosphotyrosine interaction domain containing 1): ExTRI2 (3 up, 0 down); PMID 23927930, 28400607
- WDR6: ExTRI2; PMID 36947051
- GRN: ExTRI2 (3 up, 1 down); PMID 29031143, 31454754, 16873554
- PLIN2: ExTRI2 (5 up, 0 down); PMID 23072373, 18854426, 26492950, 18037904
- COX4I1: ExTRI2; PMID 29500959
- OXSR1 (oxidative stress responsive kinase 1): ExTRI2; PMID 35751788
- FOXC2: ExTRI2 (2 up, 0 down); PMID 25289898, 12221085
- FUT6: ExTRI2 (2 up, 0 down); PMID 28973293
- CDK1: ExTRI2 (9 up, 0 down); PMID 33707466, 36681899, 30628717, 25573280, 28222396, 20812379, 31693889, 30320402 and 1 more
- BMP4: ExTRI2 (7 up, 3 down); PMID 22595769, 22441665, 12579020, 17213286, 27144394, 29434762, 18942118, 19325147
- EDN1: ExTRI2 (53 up, 4 down); PMID 33245410, 27391329, 12670494, 12871749, 15855633, 36358633, 26342031, 23018104 and 39 more
- ANKRD2: ExTRI2 (2 up, 0 down); PMID 20442316
- KRT90P: ExTRI2; PMID 28178273
- CDKN1A: ExTRI2, NTNU Curated (47 up, 17 down); PMID 16990795, 29622796, 11973611, 12963987, 21832251, 10825242, 23824821, 15659839 and 63 more
- NCALD: ExTRI2; PMID 37770991
- BACE1: ExTRI2 (46 up, 13 down); PMID 24874077, 29961672, 20211007, 30411846, 34951366, 32920833, 23951005, 18263584 and 33 more
- PLA2G4C (phospholipase A2 group IVC): NTNU Curated; PMID 22082005
- FBXO32: ExTRI2 (9 up, 0 down); PMID 28930190, 17131360, 35448536, 23038752, 24453411, 32843684, 16928772, 21300557 and 2 more
- ADORA1: ExTRI2 (6 up, 0 down); PMID 17869311, 17350174, 15272017
- TSC2: ExTRI2; PMID 21987722
- ASCL1: ExTRI2; PMID 32376950
- CDA: ExTRI2; PMID 31932498
- KCNH2: ExTRI2 (3 up, 0 down); PMID 17311278, 25395240
- GZMB: ExTRI2 (3 up, 0 down); PMID 31676069, 16547254, 12700414, 24752302, 35174079
- TMPRSS4: ExTRI2; PMID 29750426
- BCAR1: ExTRI2; PMID 23287717
- APEX1: ExTRI2 (5 up, 0 down); PMID 33410354, 37364176, 23525727, 10932159, 15539619, 24659138, 11420300
- MUC4 (mucin 4, cell surface associated): ExTRI2 (3 up, 0 down); PMID 36615255, 26010124
- ORAI1: ExTRI2 (19 up, 0 down); PMID 23846758, 30453283, 22110130, 29807219, 22031864, 22682960, 25849886, 30504710 and 5 more
- TLR7: ExTRI2 (4 up, 0 down); PMID 19426145, 29872132, 32009304, 16423052, 33577041
- ITGA2: ExTRI2 (5 up, 0 down); PMID 27009236, 9456329

Regulator: NFKB2 (nuclear factor kappa B subunit 2)
